Reaction: H2O + 2,4-Diisopropylamino-6-hydroxy-1,3,5-triazine <-> 2-Aminopropane + N-Isopropylammelide (SABIO-RK)
MetaNetX Reaction: MNXR131369

Pseudomonas sp.: hydroxydechloroatrazine ethylaminohydrolase (EC 3.5.4.43), atzB (P95442). Source: Hydroxyatrazine N-ethylaminohydrolase (AtzB): an amidohydrolase superfamily enzyme catalyzing deamination and dechlorination (PMID 17660279).
  - H2O + 2,4-Diisopropylamino-6-hydroxy-1,3,5-triazine => 2-Aminopropane + N-Isopropylammelide; rate law Michaelis-Menten; recombinant; pH 7, 23 °C; kcat 0.8 ± 0.1 s^-1, concentration(2,4-Diisopropylamino-6-hydroxy-1,3,5-triazine) 0 to 0.0001 M, kcat/Km(2,4-Diisopropylamino-6-hydroxy-1,3,5-triazine) 2.8e+04 ± 6000 M^-1 s^-1, Km(2,4-Diisopropylamino-6-hydroxy-1,3,5-triazine) 2.9e-05 ± 3e-06 M